Organism: Leuconostoc mesenteroides subsp. mesenteroides (strain ATCC 8293 / DSM 20343 / BCRC 11652 / CCM 1803 / JCM 6124 / NCDO 523 / NBRC 100496 / NCIMB 8023 / NCTC 12954 / NRRL B-1118 / 37Y)

Member: tRNA (guanine-N(7)-)-methyltransferase, gene trmB (LEUM_1225), UniProt Q03WU9, EC 2.1.1.33
  guanosine(46) in tRNA + S-adenosyl-L-methionine = N(7)-methylguanosine(46) in tRNA + S-adenosyl-L-homocysteine [RHEA:42708]
  Evidence for the pathway: by sequence model

Pathway: N(7)-methylguanine-tRNA biosynthesis (trna modification) in Leuconostoc mesenteroides subsp. mesenteroides (strain ATCC 8293 / DSM 20343 / BCRC 11652 / CCM 1803 / JCM 6124 / NCDO 523 / NBRC 100496 / NCIMB 8023 / NCTC 12954 / NRRL B-1118 / 37Y).
